Pathway figure: Hypoxia-Inducible Aryl Hydrocarbon Receptor Nuclear Translocator (ARNT) (HIF-1B): Is It a Rare Exception?
Paper: PMC4069271
Automatic matches of the figure's words to Homo sapiens gene names (unchecked): VHL, ARNT, AHR
